Biotransformation rule bt0429: Methoxyacetamide derivative -> Primary Amide + Alcohol (EAWAG-BBD)

Aerobic Likelihood: Unlikely
EAWAG-BBD Reaction(s):
Not found
Comments:
Reductive cleavage of an N-O bond contiguous to an amide, based on Tomco et al. (2010) and Klier et al. Tetrahedron Letters 28: 2677-2680 (1987).